Text mining of the figure suggests these Homo sapiens genes: INHA, MFAP1, FAS, WDTC1

Caption: Altered enzymes in the fatty acid synthesis pathway of M. tuberculosis (p < 0.05) that were shared between laboratory and clinical pair comparisons. Red squares represent lower levels of enzymes in the INHr strains. Alternative enzymes (Rv3720 and FabG4) depicted with quotation marks (?) are added; see main text in the clinical pair comparison only to find more details. Reprinted with some adaptations from Marrakchi et al. () with permission from Elsevier.
Paper: Biochemical Characterization of Isoniazid-resistant Mycobacterium tuberculosis: Can the Analysis of Clonal Strains Reveal Novel Targetable Pathways?. Luisa Maria Nieto R, et al. Mol Cell Proteomics. 2018 Sep;17(9):1685-1701. PMC6126390, Fig. 5
Pathway figure: Altered enzymes in the fatty acid synthesis pathway of M
